# TGFBR1
Organism: Homo sapiens
Modification: phosphorylation
Protein name: TGF-beta receptor type-1

Substrates and sites (the sources may list a subunit or partner of the modifying enzyme):
- EEF1A1: Ser300 [PhosphoSite, REACH, SIGNOR, Sparser, dbPTM; PMID 20832312]
- ENG: Ser646 [PhosphoSite]; Ser649 [PhosphoSite]
- OTUB1: Ser18 [PhosphoSite, Sparser; PMID 25872870]
- SMAD1: Ser462 [BEL-Large-Corpus, HPRD, KEA, PhosphoSite, phosphoELM; PMID 10085121, 9136927, 9748228, 9335504, 15212693]; Ser463 [HPRD, KEA, PhosphoSite, phosphoELM; PMID 10085121, 19651622, 9136927, 9748228, 9335504]; Ser465 [BEL-Large-Corpus, HPRD, KEA, PhosphoSite, phosphoELM; PMID 10085121, 19651622, 9136927, 9748228, 9335504, 15212693]
- SMAD2: Ser464 [BEL-Large-Corpus, HPRD, KEA, PhosphoSite, phosphoELM; PMID 9346908, 9892009, 15134444, 9136927, 15212693, 8980228]; Ser465 [HPRD, KEA, PhosphoSite, REACH, SIGNOR, Sparser, phosphoELM; PMID 9346908, 9892009, 15134444, 9136927, 23221174, 26057631, 27808010, 30093905, 8980228]; Ser467 [HPRD, KEA, PhosphoSite, REACH, RLIMS-P, SIGNOR, Sparser, phosphoELM; PMID 9346908, 9892009, 9136927, 9346966, 23221174, 26057631, 27808010, 15134444, 8980228]
- SMAD3: Ser423 [BEL-Large-Corpus, REACH, SIGNOR; PMID 11792802, 19458083, 25714018]; Ser425 [BEL-Large-Corpus, REACH, SIGNOR; PMID 11792802, 19458083, 25714018]
- TGFBR3: Ser831 [PhosphoSite]
- TP63: Ser66 [PhosphoSite]; Ser68 [PhosphoSite, SIGNOR; PMID 23166821]; Ser160 [PhosphoSite, SIGNOR; PMID 23166821]; Ser162 [PhosphoSite]